CES5A (carboxylesterase 5A)
Signalling relations curated in SPIKE. Organism: Homo sapiens.

- Member of: carboxylesterase* (family)